Molecular insights in the pathogenesis of classical Ehlers-Danlos syndrome from transcriptome-wide expression profiling of patients’ skin fibroblasts
Molecular insights in the pathogenesis of classical Ehlers-Danlos syndrome from transcriptome-wide expression profiling of patients’ skin fibroblasts. Nicola Chiarelli, et al. PLoS One. 2019;14(2):e0211647. PMC6361458, F5

COLLV defect is associated with pathological ECM remodeling and anoikis, which is rescued by an αvβ3 integrin-EGFR signaling transduction pathway [], together with defective ER homeostasis, autophagy and cell cycle progression. Down-regulated DEGs are indicated by blue arrows and those up-regulated by red arrows.

Text mining of the figure suggests these Homo sapiens genes: AN, DNAJB7, ATG10, CCNE2, SPP1, POSTN, EDIL3, KIF4A, CDKN1A, CLSPN, SVIP, ALG13, VIPAS39, C3, DTL, PAPPA, DDIAS, IGFBP2
Text mining of the figure suggests these Mus musculus genes: Dnajb7, Atg10, Ccne2, Spp1, Postn, Edil3, Cdkn1a, Clspn, Svip, Alg13, Vipas39, C3, Dtl, Pappa, Ddias, Igfbp2
